Gluconeogenesis in Stenotrophomonas maltophilia (strain R551-3)

Class: Carbohydrate biosynthesis

Member: Fructose-1,6-bisphosphatase class 1, gene fbp (Smal_0020), UniProt B4SR24, EC 3.1.3.11
  beta-D-fructose 1,6-bisphosphate + H2O = beta-D-fructose 6-phosphate + phosphate [RHEA:11064]
  Cofactors: Mg(2+)
  Location: Cytoplasm
  Evidence for the pathway: by sequence model
Member: Glucose-6-phosphate isomerase, gene pgi (Smal_1521), UniProt B4SRY7, EC 5.3.1.9
  alpha-D-glucose 6-phosphate = beta-D-fructose 6-phosphate [RHEA:11816]
  Location: Cytoplasm
  Function: Catalyzes the reversible isomerization of glucose-6-phosphate to fructose-6-phosphate.
  Evidence for the pathway: by sequence model
Member: Triosephosphate isomerase, gene tpiA (Smal_2833), UniProt B4SQT8, EC 5.3.1.1
  D-glyceraldehyde 3-phosphate = dihydroxyacetone phosphate [RHEA:18585]
  Location: Cytoplasm
  Evidence for the pathway: by sequence model
